KCNH2: innate immunity interactions
Curated in InnateDB. Organism: Homo sapiens.

BAG2 interacts with KCNH2 (physical association). anti tag coimmunoprecipitation, kidney cell line, PMID 17569659; affinity chromatography technology, PMID 17569659
CANX interacts with KCNH2 (physical association). anti tag coimmunoprecipitation, kidney cell line, PMID 17569659; affinity chromatography technology, PMID 22242185; affinity chromatography technology, PMID 17569659
DNAJA1 interacts with KCNH2 (physical association). anti tag coimmunoprecipitation, kidney cell line, PMID 17569659; affinity chromatography technology, PMID 17569659
FKBP8 interacts with KCNH2 (physical association). anti tag coimmunoprecipitation, kidney cell line, PMID 17569659; coimmunoprecipitation, kidney cell line, PMID 17569659; affinity chromatography technology, PMID 17569659
HSP90AA1 interacts with KCNH2 (physical association). anti tag coimmunoprecipitation, kidney cell line, PMID 17569659; affinity chromatography technology, PMID 12775586; affinity chromatography technology, PMID 17569659; affinity chromatography technology, PMID 23963841
HSPA8 interacts with KCNH2 (physical association). anti tag coimmunoprecipitation, kidney cell line, PMID 17569659; affinity chromatography technology, PMID 17569659
KCNH2 interacts with Hsp90aa1 (physical association). anti tag coimmunoprecipitation, cardiac muscle cell, cardiac muscle, PMID 17569659
KCNH2 interacts with Hspa8 (physical association). anti tag coimmunoprecipitation, cardiac muscle cell, cardiac muscle, PMID 17569659
KCNH2 interacts with STIP1 (physical association). anti tag coimmunoprecipitation, kidney cell line, PMID 17569659; affinity chromatography technology, PMID 17569659